# Vinylglycine <=> (2E)-2-Aminobut-2-enoate
KEGG reaction R13113

## Equation
Vinylglycine <=> (2E)-2-Aminobut-2-enoate

## Compounds
Vinylglycine (C22624, C4H7NO2)
(2E)-2-Aminobut-2-enoate (C22625, C4H7NO2)

## Enzymes
canavanine-gamma-lyase (EC 4.4.1.43)

## Comment
spontaneous
the second step of three-step reaction (see R13115, R13112+R13113+R13114)
